Ortholog: (E,E)-germacrene B synthase
KEGG ortholog K15801
Symbol: SSTLH1
EC: 4.2.3.71

## Reactions catalysed
- trans,trans-Farnesyl diphosphate <=> Germacrene B + Diphosphate (R08545)

## Pathways
- Sesquiterpenoid and triterpenoid biosynthesis (map00909)

## Functional classification
- Enzymes > 4. Lyases > 4.2  Carbon-oxygen lyases > 4.2.3  Acting on phosphates > 4.2.3.71  (E,E)-germacrene B synthase

## References
- van Der Hoeven RS et al. Genetic control and evolution of sesquiterpene biosynthesis in Lycopersicon esculentum and L. hirsutum. Plant Cell 12:2283-94 (2000) doi:10.1105/tpc.12.11.2283
